Text mining of the figure suggests these Homo sapiens genes: AN, IRF3, CGAS, CCL5

Caption: This figure illustrates the involvement of copper ions in the activation of the NF‐κB signalling pathway and the transcriptional process of PD‐L1 within cells. Copper ions enter the cells and promote cellular oxidative stress by increasing ROS production, leading to the release of inflammatory factors. Additionally, copper ions participate in inhibiting the ubiquitination process of PD‐L1 within the cells, thereby enhancing the stability of PD‐L1
Paper: Copper Homeostasis, Emerging Central Players in Cancer Immunotherapy. Chengxin Chen, et al. J Cell Mol Med. 2025 Oct;29(19). PMC12516233, F3
Pathway figure: This figure illustrates the involvement of copper ions in the activation of the NF‐KB signalling pathway and the transcriptional process of PD‐L1 within cells
